6-hydroxyquinolin-2(1H)-one (cpd31764) in ModelSEED biochemistry

formula C9H7NO2, charge 0, mass 161.16; SMILES O=c1ccc2cc(O)ccc2[nH]1; InChIKey AQLYZDRHNHZHIS-UHFFFAOYSA-N

Synonyms: 6-hydroxy-2-quinolone

MetaCyc CPD-15130; ChEBI 48996

Formed in:
- H2O + Acceptor + quinolin-6-ol <=> Donor-H2 + 6-hydroxyquinolin-2(1H)-one (rxn42358)
- H2O + Sulfur-Acceptors + quinolin-6-ol <=> 2 H+ + Donor-H2 + 6-hydroxyquinolin-2(1H)-one (rxn49718)